Relations of Homo sapiens RNY3P5 in Comparative Toxicogenomics Database, through Pathway Commons

RNY3P5 is affected by testosterone [PMID 33359661].